Mears1997_CRAC_PancreaticBetaCells (BioModels BIOMD0000000375)

Organism: Homo sapiens
Publication: PMID 9002424
Annotated as: GO:0061469, GO:0044342, GO:0015278

This a model from the article:
Evidence that calcium release-activated current mediates the biphasic electrical activity of mouse pancreatic beta-cells.
Mears D, Sheppard NF Jr, Atwater I, Rojas E, Bertram R, Sherman A. J Membr Biol1997 Jan 1;155(1):47-59 9002424,
Abstract:
The electrical response of pancreatic beta-cells to step increases in glucose concentration is biphasic, consisting of a prolonged depolarization with action potentials (Phase 1) followed by membrane potential oscillations known as bursts. We have proposed that the Phase 1 response results from the combined depolarizing influences of potassium channel closure and an inward, nonselective cation current (ICRAN) that activates as intracellular calcium stores empty during exposure to basal glucose (Bertram et al., 1995). The stores refill during Phase 1, deactivating ICRAN and allowing steady-state bursting to commence. We support this hypothesis with additional simulations and experimental results indicating that Phase 1 duration is sensitive to the filling state of intracellular calcium stores. First, the duration of the Phase 1 transient increases with duration of prior exposure to basal (2.8 mM) glucose, reflecting the increased time required to fill calcium stores that have been emptying for longer periods. Second, Phase 1 duration is reduced when islets are exposed to elevated K+ to refill calcium stores in the presence of basal glucose. Third, when extracellular calcium is removed during the basal glucose exposure to reduce calcium influx into the stores, Phase 1 duration increases. Finally, no Phase 1 is observed following hyperpolarization of the beta-cell membrane with diazoxide in the continued presence of 11 mm glucose, a condition in which intracellular calcium stores remain full. Application of carbachol to empty calcium stores during basal glucose exposure did not increase Phase 1 duration as the model predicts. Despite this discrepancy, the good agreement between most of the experimental results and the model predictions provides evidence that a calcium release-activated current mediates the Phase 1 electrical response of the pancreatic beta-cell.
This model was taken from the CellML repository and automatically converted to SBML.
The original model was:
Mears D, Sheppard NF Jr, Atwater I, Rojas E, Bertram R, Sherman A. (1997) - version=1.0
The original CellML model was created by:
Tessa Paris
The University of Auckland

Compartments: COMpartment (size 1)

Species
- V_membrane: initial -61
- n: initial 0.0005; GO:0005251
- jm: initial 0.12
- Ca_er_Ca_equations: initial 60; CHEBI:29108
- Ca_i: initial 0.11; CHEBI:29108

Rules and equations
- tau_n = 9.09 / (1 + exp((V_membrane + 15) / 6))
- i_K = g_K * n * (V_membrane - V_K)
- n_infinity = 1 / (1 + exp((-15 - V_membrane) / 6))
- g_K_ATP = {2000 if time > 60000 and time < 660000; otherwise 150}
- i_K_ATP = g_K_ATP * (V_membrane - V_K)
- m_f_infinity = 1 / (1 + exp((-20 - V_membrane) / 7.5))
- i_Ca_f = g_Ca_f * m_f_infinity * (V_membrane - V_Ca)
- m_s_infinity = 1 / (1 + exp((-16 - V_membrane) / 10))
- i_Ca_s = g_Ca_s * m_s_infinity * (1 - jm) * (V_membrane - V_Ca)
- jm_infinity = 1 - 1 / (1 + exp((V_membrane + 53) / 2))
- tau_j = 50000 / (exp((V_membrane + 53) / 4) + exp((-53 - V_membrane) / 4)) + 1500
- i_Ca = i_Ca_f + i_Ca_s
- i_K_Ca = g_K_Ca * Ca_i^5 / (Ca_i^5 + kdkca^5) * (V_membrane - V_K)
- r_infinity = 1 / (1 + exp((Ca_er_Ca_equations - Ca_er_bar) / sloper))
- i_CRAC = g_CRAC * r_infinity * (V_membrane - V_CRAC)
- i_leak = g_leak * (V_membrane - V_CRAC)
- J_er_p = verp * Ca_i^2 / (Ca_i^2 + kerp^2)
- a_infinity = 1 / (1 + dact / Ca_i)
- b_infinity = IP3 / (IP3 + dip3)
- h_infinity = 1 / (1 + Ca_i / dinh)
- O = a_infinity^3 * b_infinity^3 * h_infinity^3 * 1
- J_er_IP3 = O * (Ca_er_Ca_equations - Ca_i)
- J_er_leak = perl * (Ca_er_Ca_equations - Ca_i)
- J_er_tot = J_er_leak + J_er_IP3 - J_er_p
- Jmp = vmp * Ca_i^2 / (Ca_i^2 + kmp^2)
- J_mem_tot = (-f) * (gamma * i_Ca + Jmp)
- d(V_membrane)/dt = (-(i_Ca + i_K + i_K_ATP + i_K_Ca + i_CRAC + i_leak)) / Cm
- d(n)/dt = lambda_n * (n_infinity - n) / tau_n
- d(jm)/dt = (jm_infinity - jm) / tau_j
- d(Ca_er_Ca_equations)/dt = (-J_er_tot) / (lambda_er * sigma_er)
- d(Ca_i)/dt = J_er_tot / lambda_er + J_mem_tot

Parameters
Cm = 6158; V_K = -70; g_K = 3900; Vn = -15; Sn = 6; lambda_n = 1.85; V_Ca = 100; g_Ca_f = 810; Vm_f = -20; Sm_f = 7.5; g_Ca_s = 510; Vm_s = -16
Sm_s = 10; Vj = -53; Sj = 2; g_K_Ca = 1200; kdkca = 0.55; g_CRAC = 75; V_CRAC = 0; Ca_er_bar = 40; sloper = 3; g_leak = 0; IP3 = 0; kerp = 0.09
verp = 0.24; dact = 0.35; dinh = 0.4; dip3 = 0.2; perl = 0.003; lambda_er = 250; sigma_er = 1; kmp = 0.35; vmp = 0.08; gamma = 3.607e-06; f = 0.01